Enrofloxacin
Homo sapiens, Comparative Toxicogenomics Database, MeSH D000077422

Enrofloxacin binds to protein:
- KCNH2 (PMID 34058295)
